Drug: Voretigene neparvovec (USAN/INN)
KEGG drug D11008
Also called: Voretigene neparvovec-rzyl; Luxturna (TN)

[Properties]
* Type: Gene therapy product

[Efficacy]
* Vision loss treatment

[Diseases]
* Retinal dystrophy (biallelic RPE65 mutated)

[Targets]
* RPE65

[Pathways of the targets]
* Retinol metabolism (hsa00830)

[Classification]
* Anatomical Therapeutic Chemical (ATC) classification > S SENSORY ORGANS > S01 OPHTHALMOLOGICALS > S01X OTHER OPHTHALMOLOGICALS > S01XA Other ophthalmologicals > S01XA27 Voretigene neparvovec
* Target-based classification of drugs > Enzymes > Hydrolases (EC3) > Carboxylic-ester hydrolases > RPE65
* New drug approvals in the USA [br08319.html] > Cellular and gene therapy products
* New drug approvals in Europe [br08329.html] > European public assessment reports (EPAR) authorised medicine
* New drug approvals in Europe [br08329.html] > Cellular and gene therapy products
* New drug approvals in Japan [br08318.html] > Cellular and gene therapy products
* New drug approvals in the USA, Europe and Japan [br08328.html] > Approval dates by FDA, EMA and PMDA

[Comment]
* Adeno-associated virus serotype 2 (AAV2) vector carrying a functional copy of the RPE65 gene into the retinal pigment epithelial (RPE) cells
* ATC code: S01XA27
* Product: D11008<US>

[Cross-references]
* CAS: 1646819-03-5
* PubChem: 342581844
